Organism: Homo sapiens
EC: 6.3.2.n3, 2.3.2.27
Specific function: Functions as an ubiquitin E3 ligase and as an ISG15 E3 ligase. Involved in innate immune defense against viruses by mediating ubiquitination of DDX58. Mediates 'Lys-63'-linked polyubiquitination of the DDX58 N-terminal CARD-like region which is crucial for triggering the cytosolic signal transduction that leads to the production of interferons in response to viral infection. Promotes ISGylation of 14-3-3 sigma (SFN), an adapter protein implicated in the regulation of a large spectrum signaling pathway. Mediates estrogen action in various target organs.

Reactions:
Adenosine triphosphate + ubiquitin + protein lysine = Adenosine monophosphate + Pyrophosphate + protein N-ubiquityllysine (experimental data)
Adenosine triphosphate + [ISG15] + [protein]-lysine = Adenosine monophosphate + Pyrophosphate + [protein]-N-ISGyllysine (experimental data)

Associated metabolites:
Adenosine triphosphate; Adenosine monophosphate; Pyrophosphate

Pathways:
Influenza A (map05164); NF-kappa B signaling pathway (map04064); protein ubiquitination; RIG-I-like receptor signaling pathway (map04622)

Gene Ontology:
Biological process: defense response to virus; innate immune response; virus-host interaction; negative regulation of type I interferon production
Cellular component: cytosol; cell junction; nucleus
Molecular function: sequence-specific DNA binding transcription factor activity; zinc ion binding; ubiquitin-protein ligase activity; metal ion binding

Protein: E3 ubiquitin/ISG15 ligase TRIM25 (gene TRIM25, UniProt Q14258, HMDBP11982, locus 17q23.2); also called Estrogen-responsive finger protein, RING finger protein 147, Tripartite motif-containing protein 25, Ubiquitin/ISG15-conjugating enzyme TRIM25, Zinc finger protein 147